# RFWD2 protein (gene RFWD2, UniProt Q05CT6, HMDBP09305, locus 1q25.1-q25.2)

Organism: Homo sapiens
Type: enzyme
General function: Involved in protein binding
Domains: zf-C3HC4 (PF00097)

## Associated metabolites
Adenosine monophosphate; Pyrophosphate; Adenosine triphosphate; Phosphate

## Gene Ontology
Function: cation binding; metal ion binding; binding; ion binding; transition metal ion binding; zinc ion binding; protein binding

## References
PMID 15489334